MNXR181689: aldehyde dehydrogenase [NAD(P)+]

Reaction: eicosanoate + NADPH = NADP(+) + dehydroabietadienal + H2O
Not balanced or not checked.
Compounds:
- eicosanoate (MNXM2976; chebi:32360), C20H39O2, charge -1, SMILES CCCCCCCCCCCCCCCCCCCC(=O)[O-]
- NADPH (MNXM738702; chebi:57783), C21H26N7O17P3, charge -4, SMILES NC(=O)C1=CN([C@@H]2O[C@H](COP(=O)([O-])OP(=O)([O-])OC[C@H]3O[C@@H](N4C=NC5=C4N=CN=C5N)[C@H](OP(=O)([O-])[O-])[C@@H]3O)[C@@H](O)[C@H]2O)C=CC1
- NADP(+) (MNXM5; chebi:58349), C21H25N7O17P3, charge -3, SMILES NC(=O)C1=CC=C[N+]([C@@H]2O[C@H](COP(=O)([O-])OP(=O)([O-])OC[C@H]3O[C@@H](N4C=NC5=C4N=CN=C5N)[C@H](OP(=O)([O-])[O-])[C@@H]3O)[C@@H](O)[C@H]2O)=C1
- dehydroabietadienal (MNXM734770; metacycM:CPD-8724), C20H28O, charge 0, SMILES CC(C)C1=CC=C2C(=C1)CCC1[C@](C)(C=O)CCC[C@]21C
- H2O (WATER; mnx:WATER), H2O, charge 0, SMILES [H]O[H]
EC numbers: 1.2.1.5 (aldehyde dehydrogenase [NAD(P)(+)])

The same reaction in each source database:
- ModelSEED rxn36371 (aldehyde dehydrogenase [NAD(P)+]; ALDEHYDE-DEHYDROGENASE-NADORNOP+-RXN.c.metaexp.ARACHIDIC_ACID_CPD-8724_NADP_NADPH; ALDH; aldehyde:NAD(P)+ oxidoreductase): H2O + NADP + 10 H+ + dehydroabietadienal = NADPH + Arachidic acid
